Organism: Streptococcus pyogenes serotype M12 (strain MGAS2096)

Sub-pathway: D-alanine from L-alanine
Step 1 of 1: Alanine racemase, gene alr (MGAS2096_Spy1559), UniProt Q1JA50, EC 5.1.1.1
  L-alanine = D-alanine [RHEA:20249]
  Cofactors: pyridoxal 5'-phosphate
  Evidence for the pathway: by sequence model

Pathway: D-alanine biosynthesis (amino-acid biosynthesis) in Streptococcus pyogenes serotype M12 (strain MGAS2096).
